trans-3'-hydroxycotinine (cpd24390) in ModelSEED biochemistry

formula C10H12N2O2, charge 0, mass 192.0; SMILES CN1C(=O)[C@H](O)C[C@H]1c1cccnc1; InChIKey XOKCJXZZNAUIQN-DTWKUNHWSA-N

MetaCyc CPD-2750

Formed in:
- O2 + cotinine + Reduced-Flavoproteins <=> H2O + H+ + trans-3'-hydroxycotinine + Oxidized-Flavoproteins (rxn26815, EC 1.14.14.1)
- O2 + Reduced flavin + cotinine <=> H2O + H+ + Flavin + trans-3'-hydroxycotinine (rxn47630)
Consumed in:
- UDPglucuronate + trans-3'-hydroxycotinine <=> UDP + H+ + trans-3-hydroxycotinine-glucuronide (rxn26817, EC 2.4.1.17)